Text mining of the figure suggests these Homo sapiens genes: VWF, CD44, NPNT, CHAD, CD36, SF, CD47
Text mining of the figure suggests these Mus musculus genes: ac, Vwf, Cd44, Npnt, Chad, Bsp, Cd36, Cd47, ao

Caption: RNA from peripheral blood of AD patients (n=9) and healthy controls (n=10) were assayed by genome-wide gene expression microarrays. Significant alterations in the ECM-receptor pathways (≥2-fold, FDR≤1%) were identified by IPA software, and presented by the KEGG pathway viewer. Red: significant alterations detected by arrays in AD blood; Black: unchanged.
Paper: Blood genome-wide transcriptional profiles reflect broad molecular impairments and strong blood-brain links in Alzheimer’s disease. Bartholomew J. Naughton, et al. J Alzheimers Dis. ;43(1):93-108. PMC5777140, F5
Pathway figure: Blood genome-wide transcriptional profiles reflect broad molecular impairments and strong blood-brain links in Alzheimer’s disease
